MMP8 (matrix metallopeptidase 8 (neutrophil collagenase))
Signalling relations curated in SPIKE. Organism: Homo sapiens.

- Member of: MMPs (family)